Pathway figure: Dietary supplement AS is rich in flavonoid compounds and can effectively treat the podocyte apoptosis and ECM accumulation in DKD
Paper: Integrating UHPLC-QE-MS and Bioinformatics with Experimental Validation Reveals MAPK/FOS-Mediated Podocyte Apoptosis as the Key Mechanism of Alpiniae oxyphyllae and Saposhnikovia divaricata in Treating Diabetic Kidney Disease. Xian Wang, et al. Pharmaceuticals (Basel). 2025 Oct;18(10). PMC12567254, F9
Text mining of the figure suggests these Homo sapiens genes: MAP2K4, MAPK8, MAPK9, MAPK10, BCL2, FOS, FOSB, FOSL1, FOSL2, JUN, SERPINF2, BAX

Caption: The dietary supplement AS is rich in flavonoid compounds and can effectively treat the podocyte apoptosis and ECM accumulation in DKD. The specific mechanism is related to the regulation of the MAPK/FOS signaling pathway (↑: Increase, ↓: Decrease)
